Caption: In response to various cellular stress stimuli eIF2α kinase molecules are activated through dimerisation. eIF2α kinases phosphorylate the α subunit of eIF2. In its phosphorylated form, eIF2 is a competitive inhibitor of eIF2B activity preventing replenishment of eIF2-GTP within the cell. This leads to inhibition of global protein synthesis while the translation of specific stress response mRNAs, including ATF4, is up-regulated. During episodes of acute ISR, ISR effectors are able to restore homeostasis and ATF4-mediated activation of CHOP induces the transcription of GADD34 to promote dephosphorylation of eIF2α. In cases where ISR effectors are unable to restore homeostasis, the cell transitions into a chronically activated ISR. Protein synthesis is restored via an eIF2B independent mechanism and ATF4-mediated activation of CHOP promotes proapoptotic gene expression.
Paper: Regulation and function of elF2B in neurological and metabolic disorders. Filipe M. Hanson, et al. Biosci Rep. 2022 Jun 30;42(6):BSR20211699. PMC9208314, F3
Pathway figure: Activation of the ISR pathway
